GLP-1 (glucagon-like peptide-1) plays a vital role in neuroprotection and regeneration through multiple mechanisms
Neuroprotective effects of GLP-1 class drugs in Parkinson’s disease. Dongliang Lv, et al. Front Neurol. 2024;15(NA). PMC11667896, F2

GLP-1 (glucagon-like peptide-1) plays a vital role in neuroprotection and regeneration through multiple mechanisms. It promotes the expression of NGF and BDNF, activates the PI3K/Akt signaling pathway, and reduces neuroinflammation, thereby facilitating nerve regeneration. GLP-1 also enhances mitochondrial activity by activating AMPK, increasing the expression of genes involved in mitochondrial biogenesis, and reducing the activation of mitochondrial apoptotic pathways. It reduces oxidative stress by decreasing ROS production and upregulating antioxidant enzymes. Additionally, GLP-1 inhibits the NF-κB signaling pathway and reduces the activation of microglia and astrocytes, thereby mitigating inflammatory responses. Furthermore, GLP-1 significantly decreases cell apoptosis by regulating the expression of Bcl-2 family proteins and inhibiting apoptotic signaling pathways. These combined mechanisms enable GLP-1 to play a vital protective role in maintaining the health and function of the nervous system

Possible Homo sapiens genes, matched automatically to the figure's text: CASP9, CASP3, NRF1, BAX
